triphenyl phosphate
Rattus norvegicus, Comparative Toxicogenomics Database, MeSH C005445

Triphenyl phosphate results in increased expression of mRNA:
- Aacs, Abcb1a, Abcc2, Abcc3, Abcc4, Abcd2, Abhd5, Ablim1, Acaca, Acad9, Aco1, Acsm5, Acyp1, Adamts1, Adamts7, Adh4, Adss1, Ak3, Akap13, Akr7a2, Akr7a3, Alas1, Alcam, Aldh1a1, Amigo2, Ankrd46, Anxa7, Aox1, Ap3m1, Aplf, App, Aqp7, Arhgap24, Arid5b, Armc9, Arsb, Arsl, Asb5, Asns, Atf4, Atf6, Atp6v1c2, Avpi1, B3gnt2, Bbc3, Bcar3, Bcl2l11, Bdh2, Blm, Bub1, C1h19orf47, C20h6orf136, Cabcoco1, Cadm1, Calr3, Caprin2, Casp3, Casp4, Cbr4, Cc2d2a, Ccdc17, Ccser2, Cd46, Cdkl2, Cdkl4, Xtbd1, Cenpk, Cenpl, Cep104, Cep164, Cers6, Chac1, Chmp4c, Chuk, Cidea, Cish, Clcf1, Cmip, Cmtm8, Cndp2, Cnnm2, Cnp, Cobl, Cobll1, Copz2, Cpne3, Cpne8, Cpped1, Cptp, Crb3, Creg1, Cry2, Cryl1, Csrnp1, Ctf1, Cux2, Cxadr, Cxcl11, Cyp1a1, Cyp2b1, Cyp2j4, Cyp3a23-3a1, Cyp4a8, Cyp7a1, Dap, Dbp, Ddah1, Ddit4, Desi2, Dgkd, Dido1, Dlg3, Dsc2, Dut, Dym, Echdc3, Edem2, Eef2k, Eeig1, Egln1, Egln3, Epb41l1, Epcam, Ephx1, Eps15, Erg28, Errfi1, Fam117a, Fam117b, Fam120c, Fam174c, Fam20c, Dipk1a, Fam76a, Fas, Fbxo30, Fdft1, Fkbp11, Fktn, Flvcr2, Fn3krp, Fnip2, Foxa1, Foxa2, Foxk2, Foxo3, Foxp2, Frat2, Frk, Frs3 (PMID 30589522)
- Fsd1l, Fundc2, Gclm, Gcnt2, Gdpd1, Glyatl2, Gmppb, Gna12, Gpd1l, Gpi, Gpr146, Gpr180, Gpr19, Gpsm2, Gramd2b, Gramd4, Grem2, Gskip, Gsta2, Gsta3, Gsta4, Gstt1, Gstt3, Gyg1, H2ac18, Hapstr1, Hcfc2, Hdac11, Herc3, Herpud1, Hhex, Hibch, Hlcs, Hmgcr, Hmgcs1, Hmox1, Hprt1, Hsd17b2, Hsd17b7, Htatip2, Ifi27l2a, Ifnar2, Ift140, Ift25, Ift81, Igf2r, Il15, Il1r1, Il36b, Insig1, Ints6, Ipp, Irak3, Irx1, Isg20, Crppa, Isyna1, Itsn2, Jade1, Jpt2, Kank2, Khnyn, Kif11, Kif20b, Kif21a, Kif23, Klf15, Klf16, Klf6, Krcc1, Kyat1, L3hypdh, Lactb2, Lama3, Ldhd, Lima1, Lin54, Lmnb1, Lpin2, Lsm8, Lurap1l, Lyrm2, Lyst, Mab21l3, Mad2l1bp, Mafb, Maff, Magi3, Malsu1, Manba, Map2k3, Mapre3, Marchf3, Mbnl3, Mcm2, Mcm4, Mcoln1, Mdm2, Me1, Meox2, Mettl15, Mgst2, Mid1ip1, Mindy2, Mki67, Mlec, Mlh3, Mllt3, Mmgt1, Mnd1, Mpdz, Mrnip, Msmo1, Mt1f, Mt2, Mterf2, Mvd, Myc, N4bp2l1, Nabp1, Nacc2, Nap1l1, Nav2, Nedd9, Nfe2, Nfe2l1, Nfix, Nfyb, Nln, Nlrc5, Nmrk1, Nqo1, Nr1d1, Nr1d2, Nr3c2, Nudt6, Nup205, Oaf, Odf2l, Onecut2, Orm1, Osbpl11, Osbpl3, Otub2, P2ry2, Pacsin2, Pals1, Pank3, Tent4a, Papola (PMID 30589522)
- Pard3, Patj, Pbld2, Pcf11, Pcgf5, Pck2, Pcsk6, Pdcd4, Pde3b, Pdgfa, Pdzrn3, Per1, Per2, Per3, Pgd, Pgp, Phf14, Phgdh, Phldb2, Pi4ka, Pigbos1, Pir, Plekhh1, Plin3, Plp2, Plxna2, Pnkp, Por, Ppl, Ppm1b, Ppp1r10, Ppp1r15b, Ppp2r1b, Ppp2r3a, Ppp3ca, Prc1, Prdm10, Prkag2, Proser2, Psat1, Psd3, Psip1, Psmd5, Psph, Ptdss2, Pten, Ptgr1, Ptgr3, Ptpn21, Ptpn3, Pxylp1, Pycr3, Qpctl, Rab22a, Rab3d, Rab40b, Rad18, Rad9b, Raph1, Rasgef1b, Rbbp4l1, Rbp2, Rcbtb1, Reep5, Reep6, Rell1, Reps2, Rfc4, Rft1, Rfx3, Rfx5, RGD1559600, Rhobtb3, Ripk4, Rnaseh2b, Rnf113a2, Rnf138, Rnf14, Rnf170, Rnf39, Rnpepl1, Zfp267, Sash1, Sbspon, Sc5d, Sclt1, Scnn1a, Scoc, Scpep1, Sdr42e1, Secisbp2l, Senp2, Serpina5, Sesn1, Sesn3, Sfxn5, Sgpl1, Sh3glb1, Sik2, Sik3, Sirt4, Ska2, Slc13a2, Slc16a7, Slc22a15, Slc25a10, Slc25a28, Slc26a8, Slc2a5, Slc35d2, Slc35e3, Slc39a4, Slc6a9, Slc7a11, Slc7a5, Smarca2, Smc2, Smc4, Snx10, Sox6, Spart, Spc24, Sqle, Srgap2, Srpk2, Srxn1, Ssbp3, Stap2, Stat2, Stbd1, Stc1, Stmn1, Stxbp6, Sugct, Sult2b1, Sync, Tbc1d14, Tbc1d31, Tbcel, Tcf19, Tcf7l1, Tcf7l2, Tef, Tf, Tfcp2, Tgm4, Thnsl1, Thrsp, Timeless, Timm21 (PMID 30589522)
- Tk1, Tlcd1, Tmbim1, Tmco4, Tmed3, Tmem131l, Tmem150c, Tmem218, Tmem268, Tmem42, Tmem50b, Pip4p2, Tmprss2, Tnfaip8l1, Tnpo1, Tnrc6b, Tns2, Tob1, Tom1l1, Topbp1, Tox3, Tpm1, Trib3, Trim24, Trio, Tshz1, Tspo, Ttc7a, Ttc9c, Ttk, Tug1, Txndc16, Ube2h, Ubqln2, Ugt2b1, Ugt2b34, Ugt2b34l1, Ugt2b7, Uhrf1, Upf3b, Uros, Usp54, Vav2, Vmac, Vps26a, Vps26b, Vrk1, Vwa8, Wrn, Wwc1, Wwc2, Wwc3, Xpa, Xrcc4, Yeats4, Yipf2, Zc3h14, Zc3h6, Zdhhc2, Zfhx3, Zfp367, Zfp467, Zfp592, Zfp775, Zfp874b, Zftraf1, Zfyve1, Zkscan1, Zmat1, Zpr1, Zwint (PMID 30589522)
- Slc5a5, Thra, Thrb, Tpo, Tshb (PMID 25646720)
- Grin2c, Mag, Nes, S100b (PMID 33078273)
- Cat, Gsr (PMID 30974155)

Triphenyl phosphate results in decreased expression of mRNA:
- Abcb4, Abcb9, Abcg5, Abcg8, Abi3bp, Ablim3, Acer2, Acot4, Acsl5, Acsm3, Actg1, Adamts9, Adgre1, Adra2b, Afg2a, Agtr1a, Ak4, Alas2, Angptl4, Ankrd33b, Anxa1, Atoh8, Atp8a1, Avpr1a, Axin2, Axl, Bcl6b, Bgn, Bhmt, Bmal1, C1qa, C1qc, C2h4orf46, Ca1, Ca3, Cav2, Cbs, Ccl24, Ccl6, Cd163, Cd93, Cdc42ep3, Cdk14, Cdkn1a, Cela1, Ces1d, Cfap20, Chd9, Chka, Chsy1, Cimap1b, Clca2, Cldn1, Cldn14, Clec4f, Clock, Clpx, Cmtm6, Col14a1, Col1a2, Col4a1, Col5a1, Col5a2, Col6a3, Colec11, Coro1c, Cotl1, Cpt1b, Crat, Crem, Crip2, Crot, Cry1, Crybg3, Csnk1d, Csrp1, Cth, Ctla2a, Cyba, Cybb, Cyfip2, Cyp1a2, Cyp26b1, Cyp2f4, Cyp2t1, Cyp4a1, Cyp4a2, Cyp4a3, Dapk1, Ddx21, Dedd, Depp1, Utp25, Dipk2a, Dnajb6, Ecm1, Efna1, Egfr, Egr1, Eif1a, Eml4, Epha2, Eri2, Etv6, Fabp5, Tent5c, Fam89a, Fbn1, Fbxo6, Fcna, Fgl2, Foxa3, Foxn3, G6pc1, Gar1, Gas5, Gckr, Glul, Gnmt, Got1, Gpr68, Grb7, Gtpbp4, Gulo, Hacl1, Hba-a3, Hbb-b1, Hecw2, Hnrnpa2b1, Id4, Ifngr1, Igfbp2, Igfbp3, Inhba, Insig2, Irf1, Itgb2, Klhdc8a, Kynu, Laptm5, Lect2, Lgalsl, Lhfpl2, Lhfpl6, Lipc, Lnx2, Lpl, Lrat, Lsm11, Ltbp1 (PMID 30589522)
- Lyz2, Mak16, Mamdc2, Map4k1, Marcks, Mdfic, Mdn1, Mical2, Mme, Mmp14, Mpv17l, Nckap1l, Ndrg1, Nedd4l, Nfil3, Nim1k, Nol8, Nolc1, Nop56, Nop58, Npas2, Nrep, Nudt4, Oat, Palm2akap2, Palmd, Papss2, Paqr9, Pcdh18, Pctp, Pde2a, Pdgfra, Pdgfrb, Pdia5, Pdk4, Pex11a, Pgam5, Phlda3, Pigu, Pim2, Pkdcc, Pkp2, Pla2g4a, Pla2r1, Plin2, Plin5, Pltp, Pnkd, Pnrc1, Popdc2, Ppdpf, Ppp1r14a, Ppp1r3c, Ppp1r3d, Prickle2, Prss23, Pth1r, Ptprm, Ramp1, Rapgef4, Rbp1, Reln, Rgs16, Rhof, Rmdn2, Rnasel, Rnf144a, Rnf8, Rprm, Rrp1b, Rrs1, Sat1, Scd, Sdc4, Sds, Sectm1b, Serpina7, Serpine2, Sez6, Sidt1, Sigmar1, Skil, Slc13a4, Slc16a1, Slc17a4, Slc27a5, Slc30a3, Slc34a2, Slc4a1, Slc6a6, Slc9a9, Slpi, Smim3, Socs2, Sox18, Sox4, Sox7, St3gal1, St8sia1, Stac3, Stard13, Steap3, Steap4, Stmn3, Sult1a1, Svil, Syne1, Taf4b, Tagln2, Tarbp1, Tbc1d2, Tgfb3, Tgif1, Thumpd1, Tlcd4, Tle1, Tlr8, Tmem140, Tmem252, Tor3a, Tp53i11, Tpm4, Tpst2, Tra2b, Trim36, Trmt61a, Tsc22d1, Tsr1, Ttpal, Tuba4a, Tubb2a, Txnip, Vav3, Vipr1, Wdr3, Wdr43, Wfdc1, Wnt2, Zfp84, Zmiz2 (PMID 30589522)
- Gabra1, Gad1, Gad2, Grin1, Grin2a, Mbp, Nefh, Slc18a2, Slc6a3, Syn1 (PMID 33078273)
- Nkx2-1, Tshr (PMID 25646720)

Triphenyl phosphate affects the expression of mRNA:
- Abhd1, Acat2, Acly, Acox3, Acsm2, Acss2, Acy3, Acyp2, Adam11, Adgrg2, Adh1c, Adh7, Afmid, Agxt, Akr1b7, Akr1b15, Aldh1a3, Aldh1a7, Anxa3, Apoa4, Aqp9, Arhgef26, Arpp19, Asl, Atp8b1, Atrn, Aurkb, Bcl2a1, Brd10, C1h11orf24, Cbx5, Ccdc80, Ccn2, Ccng2, Cd5l, Cd74, Cdc25b, Cdt1, Ceacam1, Cebpd, Clcn3, Coro6, Cpsf6, Cpt1a, Crim1, Crym, Csf1r, Ctse, Cxcr4, Cyp51, Dab1, Dact2, Ddit4l, Ddx6, Dennd2a, Eif4ebp3, Elovl6, Enc1, Entr1, Eprs1, Evi2b, Exph5, Fabp7, Fam168a, Fasn, Fcer1g, Fmo1, Fus, Gclc, Gda, Ggt1, Glul, Gna14, Gstp1, Gucy2c, H1f0, Hal, Hao2, Hdgf, Icoslg, Idi1, Igha, Igkc, Inmt, Irak1bp1, Irs2, Jcad, Jchain, Klf11, Klf13, Kmt5a, Larp1b, Lox, Lpin1, Lrrc51, Lss, Mal2, Mdc1, Mgll, Mknk2, Mmp2, Mocs2, Mtdh, Mup5, Mylk, Nab2, Neu2, Nipbl, Noct, Nox4, Nrg1, Obp3, Ola1, Olr59, Parp1, Pbk, Pclaf, Pcsk9, Pcyox1, Phf20, Phip, Pik3c2g, Plpp3, Ppp1r3b, Ppp2r2b, Ppp4r2, Rab30, Rbm25, Rcan2, Rhobtb1, Rpa3, Rpap3, Rsad2, RT1-CE5, RT1-Da, RT1-Db1, Rt1-ec2, RT1-S3, Sall1, Scand1, Scly, Sgk1, Slc1a6, Slc22a8, Slc25a15, Slc66a3, Sltm, Sms, Smurf2, Snrpd1 (PMID 30589522)
- Snx11, Spink1, Sri, Srrm2, Stt3a, Sult1c2a, Sult1c3, Sult2a6, Sybu, Tcp11l2, Tfrc, Tmcc3, Tmem97, Tomm70, Tpr, Trim2, Tsku, Tubb4b, Usp1, Usp2, Wee1, Xpo4, Yars2, Ypel3, Zc3h15, Zfp354a, Zfp57 (PMID 30589522)
- Gfap (PMID 33078273)

Triphenyl phosphate results in decreased secretion of protein:
- Alb (PMID 30589522)

Triphenyl phosphate binds to protein:
- Ar (PMID 14565775)

Triphenyl phosphate results in decreased expression of protein:
- Cyp1a1 (PMID 30974155)

Interactions in context:
- [triphenyl phosphate co-treated with Flame Retardants] results in decreased expression of DDC mRNA (PMID 32243540)
- [Flame Retardants results in increased abundance of triphenyl phosphate] which results in decreased expression of GSR protein (PMID 39192017)
- [triphenyl phosphate co-treated with Flame Retardants] results in decreased expression of HSD11B2 mRNA (PMID 32243540)
- [Flame Retardants results in increased abundance of triphenyl phosphate] which results in increased expression of INS1 protein (PMID 39192017)
- [Flame Retardants results in increased abundance of triphenyl phosphate] which results in decreased expression of PLIN5 protein (PMID 39192017)
- [triphenyl phosphate co-treated with Flame Retardants] results in decreased expression of SLC6A4 mRNA (PMID 32243540)
- [triphenyl phosphate co-treated with Flame Retardants] results in decreased expression of SOD2 mRNA (PMID 32243540)

Effects on cell and tissue processes:
- triphenyl phosphate results in decreased carboxylic ester hydrolase activity, in Microsomes, Liver (PMID 32511959)
- triphenyl phosphate results in decreased cellular metabolic process, in Brain, Neurons, Cells, Cultured (PMID 33078273)
- triphenyl phosphate results in decreased cholesterol homeostasis, in Serum (PMID 30589522)
- [triphenyl phosphate results in decreased cholesterol homeostasis] which results in increased abundance of Cholesterol, HDL, in Serum (PMID 30589522)
- [triphenyl phosphate results in decreased cholesterol homeostasis] which results in increased abundance of Cholesterol, LDL, in Serum (PMID 30589522)
- [triphenyl phosphate results in increased negative regulation of hydrolase activity] which results in decreased cholinesterase activity, in Serum (PMID 30589522)
- triphenyl phosphate results in decreased lysine decarboxylase activity, in PC12 Cells (PMID 25264276)
- triphenyl phosphate results in increased negative regulation of cell population proliferation, in Hepatocytes, Cell Line, Tumor (PMID 30974155)
- triphenyl phosphate results in increased negative regulation of hydrolase activity, in Serum (PMID 30589522)
- triphenyl phosphate results in increased negative regulation of thyroid hormone generation, in Serum (PMID 30589522)
- [triphenyl phosphate results in increased negative regulation of thyroid hormone generation] which results in decreased abundance of Thyroxine, in Serum (PMID 30589522)
- triphenyl phosphate results in decreased neuron cellular homeostasis, in Neurons (PMID 37120036)
- triphenyl phosphate results in increased positive regulation of organ growth, in Liver (PMID 30589522)
- triphenyl phosphate results in increased reactive oxygen species biosynthetic process, in Central Nervous System, Cell Line, Tumor (PMID 24395120)
- [triphenyl phosphate co-treated with Flame Retardants] affects regulation of neuron projection development, in Prosencephalon, Serotonergic Neurons (PMID 32243540)
- [triphenyl phosphate co-treated with Flame Retardants] affects regulation of tryptophan metabolic process, in Placenta (PMID 32243540)
